# SLC41A2
Organism: Homo sapiens
Identifier: Q96JW4
Protein name: Solute carrier family 41 member 2

Regulation collected from pathway and interaction resources:
- AR (Androgen receptor) regulates transcription of SLC41A2 [HTRIdb; PMID 20610535]
- HIF1A (Hypoxia-inducible factor 1-alpha) regulates transcription of SLC41A2 [HTRIdb, PAZAR, ReMap, DoRothEA confidence B; PMID 19828020]
- Binding partners, no direction known: KASH5 [HuRI, IntAct; PMID 25416956, 32296183]

Intercellular roles and location: cell surface, plasma membrane, receptor, transmembrane, transporter